Pathway figure: Proposed model for the cytotoxic effect of antiprogestins in ovarian cancer cells
Paper: Growth inhibition induced by antiprogestins RU-38486, ORG-31710, and CDB-2914 in ovarian cancer cells involves inhibition of cyclin dependent kinase 2. Alicia A. Goyeneche, et al. Invest New Drugs. 2012 Jun;30(3):967-980. PMC3348464, F7
Text mining of the figure suggests these Homo sapiens genes: CDK2, CDKN1A, TCEAL1, NSG1, H3P16, IFI27, PSMD9, ZNRD2, DCTN6, TMED7, H3P23

Caption: Proposed model for the cytotoxic effect of antiprogestins in ovarian cancer cells. a In normal growing conditions or in the presence of very low doses of antiprogestins, the activity of Cdk-2 is elevated and the cell cycle progresses. At certain threshold of antiprogestin levels, the activity of Cdk-2 is reduced in association with cytostasis. At higher doses of antiprogestins, Cdk-2 activity is blunted leading to cell death. b Antiprogestins reduce nuclear and cytoplasmic activity of Cdk-2 in association with up-regulation of Cdk-2 inhibitors p21cip1 (p21) and p27kip1 (p27), down-regulation of Cdk-2 and cyclin E in the nucleus, and cyclin E redistribution to the cytoplasm where it may undergo accelerated proteasome degradation. The inhibition of nuclear activity of Cdk-2 leads to G1 cell cycle arrest due to abrogation of Cdk-2 driven pathways needed for DNA duplication and S phase progression. The inhibition of cytoplasmic Cdk-2 activity, when bypassing certain minimal activity threshold, ultimately leads to cell death likely due to abrogation of a Cdk-2 dependent cell survival pathway
